One subsystem of iIS312_Amastigote, a genome-scale metabolic model of Trypanosoma cruzi Dm28c: 4 reactions and 2 genes.

- L-Glutamate 5-semialdehyde + H2O + NADP+ → L-Glutamate + 2 H+ + NADPH in the mitochondria. D1 pyrroline 5 carboxylate dehydrogenase  mitochondrial (EC 1.5.1.12), encoded by TCDM_09940.
- L-Glutamate 5-semialdehyde ⇌ 1-Pyrroline-5-carboxylate + H2O + H+ in the mitochondria. L glutamate 5 semialdehyde dehydratase  reversible  mitochondrial, no gene assigned.
- 1-Pyrroline-5-carboxylate + 2 H2O + NAD+ → L-Glutamate + H+ + NADH in the mitochondria. 1 pyrroline 5 carboxylate dehydrogenase  mitochondrial (EC 1.5.1.12, 1.2.1.88), encoded by TCDM_09940.
- NAD+ + L-Proline → 1-Pyrroline-5-carboxylate + 2 H+ + NADH in the mitochondria. Proline oxidase  NAD   mitochondrial (EC 1.5.1.2, 1.5.99.8), encoded by TCDM_02525.

Genes: TCDM_09940, TCDM_02525

Subsystem: Proline Metabolism